Dnai7 (MGI:MGI:2444480)
Organism: Mus musculus
Type: Gene Ontology causal activity model

Annotated activities:
- Dnai7 has alpha-tubulin binding [sequence orthology: GO_REF:0000008]
- Dnai7 has beta-tubulin binding [direct assay: PMID 17974961]
- Dnai7 has microtubule binding; occurs in cytoplasmic microtubule [direct assay: PMID 17974961]
- Dnai7 acts causally upstream of or within microtubule sliding [sequence orthology: GO_REF:0000008]
Other statements:
- Dnai7 (located in microtubule cytoskeleton (located in cytoplasmic microtubule)) [direct assay: PMID 17974961]
- Dnai7 (part of inner dynein arm) [sequence orthology: GO_REF:0000008]